pnx (ZFIN:ZDB-GENE-030328-42)
GO-CAM causal activity model. Organism: Danio rerio.

Annotated activities:
- pnx acts causally upstream of or within regulation of neurogenesis [PMID 12642490]
- pnx acts causally upstream of or within negative regulation of DNA-templated transcription [PMID 12642490]